A glycan

Properties
- Mass: 837.8
- Composition: (Gal)2 (GalNAc)1 (LFuc)2

Name of this glycan: (Gal)2 (GalNAc)1 (LFuc)2
KEGG glycan G07534

Cross-references
- CCSD
- GlyTouCan: G31773JI
- JCGGDB: JCGG-STR013272
